# Activation of PRC2.2 by ubiquitination of H2AK119 in germline genes
KEGG network element N01614, Homo sapiens
Type: Reference

[Definition]
PRC1.6 -- (MGA,MAX+L3MBTL2+E2F6) -- H2AK119+UB -> PRC2.2

[Steps]
(1) PRC1.6 (PCGF6+RING1, RNF2+RYBP, YAF2+WDR5+CBX3+TFDP1+HDAC1, HDAC2+EHMT2, EHMT1) binds (MGA,MAX+L3MBTL2+E2F6).
(2) (MGA,MAX+L3MBTL2+E2F6) binds H2AK119+UB ((H2AC1, H2AC4)+UBB).
(3) H2AK119+UB activates PRC2.2 ((EZH1+EZH2+SUZ12+EED+RBBP7+RBBP4)+(AEBP2+JARID2)).

[Genes]
- PCGF6; polycomb group ring finger 6 (GeneID 84108)
- RING1; ring finger protein 1 (GeneID 6015)
- RNF2; ring finger protein 2 (GeneID 6045)
- RYBP; RING1 and YY1 binding protein (GeneID 23429)
- YAF2; YY1 associated factor 2 (GeneID 10138)
- WDR5; WD repeat domain 5 (GeneID 11091)
- CBX3; chromobox 3 (GeneID 11335)
- TFDP1; transcription factor Dp-1 (GeneID 7027)
- HDAC1; histone deacetylase 1 (GeneID 3065)
- HDAC2; histone deacetylase 2 (GeneID 3066)
- EHMT2; euchromatic histone lysine methyltransferase 2 (GeneID 10919)
- EHMT1; euchromatic histone lysine methyltransferase 1 (GeneID 79813)
- MGA; MAX dimerization protein MGA (GeneID 23269)
- MAX; MYC associated factor X (GeneID 4149)
- L3MBTL2; L3MBTL histone methyl-lysine binding protein 2 (GeneID 83746)
- E2F6; E2F transcription factor 6 (GeneID 1876)
- H2AC1; H2A clustered histone 1 (GeneID 221613)
- H2AC4; H2A clustered histone 4 (GeneID 8335)
- UBB; ubiquitin B (GeneID 7314)
- EZH1; enhancer of zeste 1 polycomb repressive complex 2 subunit (GeneID 2145)
- EZH2; enhancer of zeste 2 polycomb repressive complex 2 subunit (GeneID 2146)
- SUZ12; SUZ12 polycomb repressive complex 2 subunit (GeneID 23512)
- EED; embryonic ectoderm development (GeneID 8726)
- RBBP7; RB binding protein 7, chromatin remodeling factor (GeneID 5931)
- RBBP4; RB binding protein 4, chromatin remodeling factor (GeneID 5928)
- AEBP2; AE binding protein 2 (GeneID 121536)
- JARID2; jumonji and AT-rich interaction domain containing 2 (GeneID 3720)

[Network maps]
- Epigenetic regulation by Polycomb complexes (nt06523)

[References]
- Mochizuki K et al. Repression of germline genes by PRC1.6 and SETDB1 in the early embryo precedes DNA methylation-mediated silencing. Nat Commun 12:7020 (2021) doi:10.1038/s41467-021-27345-x
- Liu M et al. The polycomb group protein PCGF6 mediates germline gene silencing by recruiting histone-modifying proteins to target gene promoters. J Biol Chem 295:9712-9724 (2020) doi:10.1074/jbc.RA119.012121
